CH7057288
Type: synthetic organic

Targets:
1. neurotrophic receptor tyrosine kinase 1 [NTRK1] (inhibitor, inhibition; pIC50 8.9; human; PMID 36066182)
2. neurotrophic receptor tyrosine kinase 2 [NTRK2] (inhibitor, inhibition; pIC50 8.7; human; PMID 36066182)
3. neurotrophic receptor tyrosine kinase 3 [NTRK3] (inhibitor, inhibition; pIC50 8.6; human; PMID 36066182)